Reaction: Periplasmic lipopolysaccharide group O:52 with a long O antigen polysaccharide [side 1] = Periplasmic lipopolysaccharide group O:52 with a long O antigen polysaccharide [side 2]
Mass and charge balanced. Transport between compartments.
Compounds:
- Periplasmic lipopolysaccharide group O:52 with a long O antigen polysaccharide (MNXM1092159; biggM:LPS52__L)

The same reaction in each source database:
- BiGG: Periplasmic lipopolysaccharide group O:52 with a long O antigen polysaccharide [model boundary] = Periplasmic lipopolysaccharide group O:52 with a long O antigen polysaccharide [extracellular]
- BiGG: Periplasmic lipopolysaccharide group O:52 with a long O antigen polysaccharide [extracellular] = Periplasmic lipopolysaccharide group O:52 with a long O antigen polysaccharide [periplasm]

Names: Lipopolysaccharide with a long O-antigen consisting of 15 repeat units group O:52 export; Lipopolysaccharide with long O-antigen consisting of 25 repeat units group O:52 lpt translocase via ATP binding cassette

Source identifiers: BiGG EX_LPS52__L_e, BiGG LPS52TL
MetaNetX MNXR156545
